Pyridoxine 5'-phosphate biosynthesis in Brucella suis biovar 1 (strain 1330)

Class: Cofactor biosynthesis

Sub-pathway: pyridoxine 5'-phosphate from D-erythrose 4-phosphate
Step 4 of 5: 4-hydroxythreonine-4-phosphate dehydrogenase, gene pdxA (BR0683), UniProt P65681, EC 1.1.1.262
  4-(phosphooxy)-L-threonine + NAD(+) = 3-amino-2-oxopropyl phosphate + CO2 + NADH [RHEA:32275]
  Cofactors: Zn(2+), Mg(2+), Co(2+)
  Location: Cytoplasm
  Function: Catalyzes the NAD(P)-dependent oxidation of 4-(phosphooxy)-L-threonine (HTP) into 2-amino-3-oxo-4-(phosphooxy)butyric acid which spontaneously decarboxylates to form 3-amino-2-oxopropyl phosphate (AHAP).
  Evidence for the pathway: by sequence model
Step 5 of 5: Pyridoxine 5'-phosphate synthase, gene pdxJ (BR1385), UniProt Q8FZT6, EC 2.6.99.2
  3-amino-2-oxopropyl phosphate + 1-deoxy-D-xylulose 5-phosphate = pyridoxine 5'-phosphate + phosphate + 2 H2O + H(+) [RHEA:15265]
  Location: Cytoplasm
  Function: Catalyzes the complicated ring closure reaction between the two acyclic compounds 1-deoxy-D-xylulose-5-phosphate (DXP) and 3-amino-2-oxopropyl phosphate (1-amino-acetone-3-phosphate or AAP) to form pyridoxine 5'-phosphate (PNP) and inorganic phosphate.
  Evidence for the pathway: by sequence model
